Serine esterase
Organism: Homo sapiens
Source: UniProt keyword, keyword

Members (28):
ABHD1, ABHD2, ABHD3, ACHE, ACOT1, ACOT11, ACOT12, ACOT2, ACOT4, ACOT6, ACOT7, ACOT7L, ACOT8, ACOT9, BAAT, BCHE, CEL, CES1, CES2, CES3, CES4A, CES5A, ESD, MGLL, NOTUM, OVCA2, PPME1, SIAE